L-glutamyl-[peptidyl-carrier protein] (cpd43011) in ModelSEED biochemistry

Formed in:
- (L-glutamyl)adenylate + holo-[peptidyl-carrier protein] <=> AMP + H+ + L-glutamyl-[peptidyl-carrier protein] (rxn55258)
- ATP + L-Glutamate + holo-[peptidyl-carrier protein] <=> PPi + AMP + L-glutamyl-[peptidyl-carrier protein] (rxn55259)